Organism: Mus musculus (Mouse)

Member: Sulfotransferase 2A8, gene Sult2a8, UniProt Q8BGL3, EC 2.8.2.34
  cholate + 3'-phosphoadenylyl sulfate => cholate 7-sulfate + adenosine 3',5'-bisphosphate + H(+) [RHEA:67552] PMID:28442498, PMID:29685090
  glycocholate + 3'-phosphoadenylyl sulfate => glycocholate 7-sulfate + adenosine 3',5'-bisphosphate + H(+) [RHEA:67556] PMID:28442498, PMID:29685090
  taurocholate + 3'-phosphoadenylyl sulfate => taurocholate 7-sulfate + adenosine 3',5'-bisphosphate + H(+) [RHEA:67560] PMID:28442498, PMID:29685090
  chenodeoxycholate + 3'-phosphoadenylyl sulfate => chenodeoxycholate 7-sulfate + adenosine 3',5'-bisphosphate + H(+) [RHEA:67564] PMID:28442498, PMID:29685090
  glycochenodeoxycholate + 3'-phosphoadenylyl sulfate => glycochenodeoxycholate 7-sulfate + adenosine 3',5'-bisphosphate + H(+) [RHEA:17689] PMID:28442498
  taurochenodeoxycholate + 3'-phosphoadenylyl sulfate => taurochenodeoxycholate 7-sulfate + adenosine 3',5'-bisphosphate + H(+) [RHEA:67568] PMID:28442498, PMID:29685090
  alpha-muricholate + 3'-phosphoadenylyl sulfate => alpha-muricholate 7-sulfate + adenosine 3',5'-bisphosphate + H(+) [RHEA:67572] PMID:28442498, PMID:29685090
  Location: Cytoplasm, cytosol
  Evidence for the pathway: experimental (PMID:28442498, PMID:29685090, PMID:33872606)

Pathway: bile acid degradation (lipid metabolism) in Mus musculus (Mouse).
